Pathway figure: MAPK family with its classical cascades, the ERK 1 and 2,p38 and JNK
Paper: The ERK 1 and 2 Pathway in the Nervous System: From Basic Aspects to Possible Clinical Applications in Pain and Visceral Dysfunction. Célia D Cruz, et al. Curr Neuropharmacol. 2007 Dec;5(4):244-252. PMC2644492, F1

Caption: The MAPK family with its classical cascades, the ERK 1 and 2,p38 and JNK. (A) The MAPK family of signalling pathways is characterized by a central motif of three kinases, which activate each other in a sequential order by phosphorylation of specific residues. Classically, 3 distinct pathways are included in the MAPK family (the ERK 1 and 2, p38 and JNK),the activation of which leads to different cellular outcomes. (B) The activation of the ERK pathway depends on a variety of membrane bound receptors,including growth factor receptors, G protein coupled receptors (GPCRs), the estrogen receptor and ionic channels. In some cases, binding of certain cytokines to their specific receptor may also lead to the activation of this pathway. Once active (that is, phosphorylated) ERK can target a variety of nuclear and cytoplasmic elements.
